# Undecaprenyl-phosphate 4-deoxy-4-formamido-L-arabinose transferase (gene ARNC, UniProt Q5PNA5, HMDBP13779); also called Undecaprenyl-phosphate Ara4FN transferase, Ara4FN transferase

Organism: Salmonella enterica subsp. enterica serovar Paratyphi A str. ATCC 9150
EC: 2.4.2.53
Specific function: Catalyzes the transfer of 4-deoxy-4-formamido-L-arabinose from UDP to undecaprenyl phosphate. The modified arabinose is attached to lipid A and is required for resistance to polymyxin and cationic antimicrobial peptides.
Domains: Glycos_transf_2 (PF00535)

## Pathways
4-amino-4-deoxy-alpha-L-arabinose undecaprenyl phosphate biosynthesis; Amino sugar and nucleotide sugar metabolism (map00520); Cationic antimicrobial peptide (CAMP) resistance (map01503); lipopolysaccharide biosynthesis

## Associated metabolites
Lipopolysaccharide; Polymyxin

## Gene Ontology
Biological process: lipid A biosynthetic process; 4-amino-4-deoxy-alpha-L-arabinopyranosyl undecaprenyl phosphate biosynthetic process; lipopolysaccharide biosynthetic process; response to antibiotic
Cellular component: plasma membrane; integral to membrane
Molecular function: phosphotransferase activity, for other substituted phosphate groups; undecaprenyl-phosphate 4-deoxy-4-formamido-L-arabinose transferase activity

## References
PMID 15531882